# Acrivastine H1-Antihistamine Immune Response Action Pathway (SMP0175099, PW176786)

Organism: Homo sapiens
Category: Metabolite Pathway / Drug Action

## Summary
Acrivastine is an antihistamine agent used for the symptomatic relief of seasonal allergic rhinitis such as sneezing, rhinorrhea, pruritus, lacrimation, and nasal congestion. H1-antihistamines interfere with the agonist action of histamine at the H1 receptor and are administered to attenuate inflammatory process in order to treat conditions such as allergic rhinitis, allergic conjunctivitis, and urticaria. H1-antihistamines act on H1 receptors in T-cells to inhibit the immune response, in blood vessels to constrict dilated blood vessels, and in smooth muscles of lungs and intestines to relax those muscles. H1-antihistamines interfere with the agonist action of histamine at the H1 receptor and are administered to attenuate inflammatory process in order to treat conditions such as allergic rhinitis, allergic conjunctivitis, and urticaria. Reducing the activity of the NF-κB immune response transcription factor through the phospholipase C and the phosphatidylinositol (PIP2) signalling pathways also decreases antigen presentation and the expression of pro-inflammatory cytokines, cell adhesion molecules, and chemotactic factors. Furthermore, lowering calcium ion concentration leads to increased mast cell stability which reduces further histamine release. First-generation antihistamines readily cross the blood-brain barrier and cause sedation and other adverse central nervous system (CNS) effects (e.g. nervousness and insomnia). Second-generation antihistamines are more selective for H1-receptors of the peripheral nervous system (PNS) and do not cross the blood-brain barrier. Consequently, these newer drugs elicit fewer adverse drug reactions.

## Proteins
Nuclear factor NF-kappa-B p105 subunit (NFKB1, P19838); Inositol 1,4,5-trisphosphate receptor type 1 (ITPR1, Q14643); Protein kinase C alpha type (PRKCA, P17252); Voltage-dependent P/Q-type calcium channel subunit alpha-1A (CACNA1A, O00555); Voltage-dependent L-type calcium channel subunit beta-1 (CACNB1, Q02641); Voltage-dependent calcium channel subunit alpha-2/delta-2 (CACNA2D2, Q9NY47); Histamine H1 receptor (HRH1, P35367); Phospholipase

## Genes in the diagram
PRKCB, GNAQ, PLCB1

## Compounds and other labels in the diagram
Acrivastine; Antigen; Calcium; diacylglycerol; Histamine; Inhibition; Inositol 1,4,5-trisphosphate; Phosphatidylinositol 4,5-bisphosphate; Protein

## References
PMID 22035879, PMID 7913608, PMID 2174351, PMID 29126136, PMID 11118617, PMID 10760467, PMID 9628581, PMID 7945203, PMID 7852357, PMID 7500840, PMID 11176968, PMID 10049321, PMID 8898206, PMID 1385409, PMID 1309651, PMID 7916667, PMID 9880589